Caption: Phospholipid synthesis and transport in neurons.In neurons, all major membrane lipids can be synthesized in the cell body, where PE is produced via the PSD pathway in mitochondria and the CDP-ethanolamine pathway in the ER. Distal axons are also capable of making major phospholipids, including PE synthesis via the two primary routes. Newly synthesized lipids in the cell body are transported in membranous moving particles with various transport kinetics down axons to synaptic terminals by unknown mechanisms. PE produced in axonal terminals also undergoes retrograde transport toward the cell body of neurons. Created with BioRender.com. ER: Endoplasmic reticulum; PC: phosphatidylcholine; PE: phosphatidylethanolamine; PS: phosphatidylserine; PSD: phosphatidylserine decarboxylase
Paper: Implications of mitochondrial phosphatidylethanolamine in neuronal health and neurodegeneration. Yantao Zuo, et al. Neural Regen Res. 2026 Jun;21(6). PMC13211816, F3
Pathway figure: Phospholipid synthesis and transport in neurons
